EC 3.8.1.8: atrazine chlorohydrolase

Reaction catalysed:
- atrazine + H2O = hydroxyatrazine + chloride + H(+)
Comments:
- Involved in the degradation of the herbicide atrazine, 2-chloro-4-(ethylamino)-6-(isopropylamino)-1,3,5-triazine, in bacteria.
Class: Hydrolases (EC 3.-.-.-) > Acting on halide bonds (EC 3.8.-.-) > In C-halide compounds (EC 3.8.1.-)
Rhea reactions: atrazine + H2O = hydroxyatrazine + chloride + H(+) (RHEA:11312)
Cofactors recorded on its proteins: Fe(2+) (1)
Pathways recorded on its proteins:
- Xenobiotic degradation; atrazine degradation; cyanurate from atrazine (1)

Swiss-Prot proteins (1 in 1 organisms):
- Pseudomonas sp. (strain ADP): atzA (P72156)
